regulatory peptide NprX
KEGG ortholog K20481
Symbol: nprX, nprRB

## Pathways
- Quorum sensing (map02024)

## References
- Rocha J et al. Evolution and some functions of the NprR-NprRB quorum-sensing system in the Bacillus cereus group. Appl Microbiol Biotechnol 94:1069-78 (2012) doi:10.1007/s00253-011-3775-4
